Large-vessel vasculitis
KEGG disease H01465
Category: Immune system disease

Large vessel vasculitis (LVV) covers a spectrum of primary vasculitides predominantly affecting the aorta and its major branches. Giant cell arteritis (GCA) and Takayasu arteritis (TAK) are the two main subtypes. GCA is the most common vasculitis affecting adults aged 50 years or more, while TAK is a rare vasculitis that affects younger individuals mainly under 40 years. Clinical presentations vary from asymptomatic to significant systemic symptoms such as fever, weight loss, and symptoms that result from aortitis and high inflammatory markers; C-reactive protein (CRP); and erythrocyte sedimentation rate (ESR) levels. Glucocorticoids are the mainstay of therapy of LVV. Patients may develop predictable adverse effects from long-term glucocorticoid use.

## Subgroups
* Giant cell arteritis (GCA)
* Takayasu arteritis (TAK)

## Classification
* Human diseases in ICD-11 classification > 04 Diseases of the immune system > Nonorgan specific systemic autoimmune disorders > 4A44  Vasculitis

## Cross-references
* ICD-11: 4A44.Y
* MeSH: D013700 D013625

## References
* Chatterjee S et al. Clinical diagnosis and management of large vessel vasculitis: giant cell arteritis. Curr Cardiol Rep 16:498 (2014) doi:10.1007/s11886-014-0498-z
* Al-Homood IA. Tocilizumab: a new therapy for large vessel vasculitis. Clin Exp Med 14:355-60 (2014) doi:10.1007/s10238-013-0254-5
